Organism: Escherichia coli O45:K1 (strain S88 / ExPEC)

Member: Cysteine desulfurase IscS, gene iscS (ECS88_2706), UniProt B7MIM0, EC 2.8.1.7
  (sulfur carrier)-H + L-cysteine = (sulfur carrier)-SH + L-alanine [RHEA:43892]
  Cofactors: pyridoxal 5'-phosphate
  Location: Cytoplasm
  Evidence for the pathway: by sequence model
Member: Cysteine desulfuration protein SufE, gene sufE (ECS88_1729), UniProt B7MA31
  Location: Cytoplasm
  Function: Participates in cysteine desulfuration mediated by SufS. Cysteine desulfuration mobilizes sulfur from L-cysteine to yield L-alanine and constitutes an essential step in sulfur metabolism for biosynthesis of a variety of sulfur-containing biomolecules. Functions as a sulfur acceptor for SufS, by mediating the direct transfer of the sulfur atom from the S-sulfanylcysteine of SufS, an intermediate product of cysteine desulfuration process.
  Evidence for the pathway: by sequence model
Member: Cysteine desulfurase, gene sufS (ECS88_1730), UniProt B7MA32, EC 2.8.1.7, 4.4.1.16
  (sulfur carrier)-H + L-cysteine = (sulfur carrier)-SH + L-alanine [RHEA:43892]
  L-selenocysteine + AH2 = hydrogenselenide + L-alanine + A + H(+) [RHEA:11632]
  Cofactors: pyridoxal 5'-phosphate
  Location: Cytoplasm
  Evidence for the pathway: by sequence model

Pathway: iron-sulfur cluster biosynthesis (cofactor biosynthesis) in Escherichia coli O45:K1 (strain S88 / ExPEC).
